One subsystem of Sco-GEM, a genome-scale metabolic model of Streptomyces coelicolor A3(2): 1 reaction and 1 gene.
The model file names no subsystems; reactions are grouped by the subsystem or pathway that their identifiers have in BiGG, VMH, KEGG or MetaCyc, so a group may be only a fragment of its pathway.

reaction | equation | compartment | EC | gene rule | PMID
(S)-sulfopropanediol 2-dehydrogenase | (2S)-3-sulfopropanediol + NADP+ -> H+ + 1-hydroxy-2-oxo-3-sulfopropane + NADPH | cytoplasm | - | 2SCG2.25c [SCO1012] | -

Subsystem: 3-sulfopropanediol degradation